B3gat3 (MGI:MGI:1919977)
Organism: Mus musculus
Type: Gene Ontology causal activity model

Annotated activities:
- B3gat3 has glucuronosyltransferase activity [GO_REF:0000008]
- B3gat3 acts causally upstream of or within dermatan sulfate proteoglycan biosynthetic process [GO_REF:0000008]
- B3gat3 acts causally upstream of or within heparan sulfate proteoglycan biosynthetic process [PMID 11731273]
- B3gat3 acts causally upstream of or within chondroitin sulfate proteoglycan biosynthetic process [GO_REF:0000008]
Other statements:
- B3gat3 (located in Golgi apparatus) [GO_REF:0000008]